MNXR133218: NADPH dehydrogenase

Reaction: nitroglycerin + NADPH = Reduced nitroglycerin + NADP(+)
Not balanced or not checked.
EC numbers: 1.6.99.1 (NADPH dehydrogenase)

The same reaction in each source database:
- SABIO-RK 7132: H+ + NADPH + Nitroglycerin = NADP+ + Reduced nitroglycerin
